Target: LGALS9
Organism: Homo sapiens
Identifier: O00182
Protein name: Galectin-9

Regulation collected from pathway and interaction resources:
Signalling regulators without a cited paper, each activates LGALS9: IFNG [Wang]
Signalling regulators without a cited paper, each inhibits LGALS9: TLR3 [Wang]
HDAC3 (Histone deacetylase 3) induces transcription of LGALS9 [TRRUST; PMID 22027828]
SMAD3 (SMAD family member 3) induces transcription of LGALS9 [GOA, IntAct; PMID 25065622]
hsa-miR-22-3p targets the mRNA of LGALS9 [miRTarBase; PMID 26239725]
Binding partners, no direction known: ITGA4 [HINT, InnateDB; PMID 18024965, 33961781]; ITGA5 [HINT, InnateDB; PMID 18024965, 33961781]; LGALS3 [HINT, InnateDB; PMID 17223646, 33961781]; LGALS9 [HINT, InnateDB; PMID 17223646, 18005988, 18977853, 24631362, 28687490]

Intercellular roles and location: extracellular, intracellular, ligand, secreted, secreted receptor